Nom1: innate immunity interactions
Curated in InnateDB. Organism: Mus musculus.

Eed physically associates with Nom1 (physical association). coimmunoprecipitation, stem cell, embryo, PMID 24457600